NO signaling pathways in L. pneumophila
H-NOX proteins in the virulence of pathogenic bacteria. Cameron Lee-Lopez, et al. Biosci Rep. 2022 Jan 28;42(1):BSR20212014. PMC8738867, F5

Green arrows indicate activating phosphorylation or binding events, while red bars indicate inhibition of various processes. The H-NOX 2 signaling pathway at right is purely hypothetical as indicated by question marks. Created with BioRender.com
